# transcriptional regulatory protein PHF12/RCO1
KEGG ortholog K26244
Symbol: PHF12, RCO1

Functional classification:
  KEGG Orthology (KO) > Brite Hierarchies > Protein families: genetic information processing > Chromosome and associated proteins
  Chromosome and associated proteins > Eukaryotic type > Histone modification proteins > HDAC complexes > Other HDAC associated proteins

Genes in model organisms:
  Homo sapiens (human): PHF12
  Mus musculus (house mouse): Phf12
  Drosophila melanogaster (fruit fly): CG3815
  Saccharomyces cerevisiae (budding yeast): RCO1
  Rattus norvegicus (rat): Phf12
  Danio rerio (zebrafish): phf12b, phf12a
  Schizosaccharomyces pombe (fission yeast): cph2

Cross-references:
  GO: 0003714 0001222

References:
  Yochum GS and Ayer DE. Pf1, a novel PHD zinc finger protein that links the TLE corepressor to the mSin3A-histone deacetylase complex. Mol Cell Biol 21:4110-8 (2001) PMID:11390640
  Keogh MC et al. Cotranscriptional set2 methylation of histone H3 lysine 36 recruits a repressive Rpd3 complex. Cell 123:593-605 (2005) PMID:16286008
